Lai2014 - Hemiconcerted MWC model of intact calmodulin with two targets (BioModels BIOMD0000000574) (part 3 of 6)

Organism: Mammalia
Publication: PMID 25611683
Annotated as: GO:0004683

Lai2014 - Hemiconcerted MWC model of intact calmodulin with two targets
This model is described in the article:
Modulation of calmodulin lobes by different targets: an allosteric model with hemiconcerted conformational transitions.
Lai M, Brun D, Edelstein SJ, Le Novère N.
PLoS Comput. Biol. 2015 Jan; 11(1): e1004063
Abstract:
Calmodulin is a calcium-binding protein ubiquitous in eukaryotic cells, involved in numerous calcium-regulated biological phenomena, such as synaptic plasticity, muscle contraction, cell cycle, and circadian rhythms. It exibits a characteristic dumbell shape, with two globular domains (N- and C-terminal lobe) joined by a linker region. Each lobe can take alternative conformations, affected by the binding of calcium and target proteins. Calmodulin displays considerable functional flexibility due to its capability to bind different targets, often in a tissue-specific fashion. In various specific physiological environments (e.g. skeletal muscle, neuron dendritic spines) several targets compete for the same calmodulin pool, regulating its availability and affinity for calcium. In this work, we sought to understand the general principles underlying calmodulin modulation by different target proteins, and to account for simultaneous effects of multiple competing targets, thus enabling a more realistic simulation of calmodulin-dependent pathways. We built a mechanistic allosteric model of calmodulin, based on an hemiconcerted framework: each calmodulin lobe can exist in two conformations in thermodynamic equilibrium, with different affinities for calcium and different affinities for each target. Each lobe was allowed to switch conformation on its own. The model was parameterised and validated against experimental data from the literature. In spite of its simplicity, a two-state allosteric model was able to satisfactorily represent several sets of experiments, in particular the binding of calcium on intact and truncated calmodulin and the effect of different skMLCK peptides on calmodulin's saturation curve. The model can also be readily extended to include multiple targets. We show that some targets stabilise the low calcium affinity T state while others stabilise the high affinity R state. Most of the effects produced by calmodulin targets can be explained as modulation of a pre-existing dynamic equilibrium between different conformations of calmodulin's lobes, in agreement with linkage theory and MWC-type models.

209. ca binding to cam_RT_AB_tbp on site C: ca + cam_RT_AB_tbp <=> cam_RT_ABC_tbp
   modifiers: ca, cam_RT_AB_tbp, cam_RT_ABC_tbp
   rate = cytosol * (kon_CT * ca * cam_RT_AB_tbp - koff_CT * cam_RT_ABC_tbp)
210. ca binding to cam_RT_BD_0 on site A: ca + cam_RT_BD_0 <=> cam_RT_ABD_0
   modifiers: ca, cam_RT_BD_0, cam_RT_ABD_0
   rate = cytosol * (kon_AR * ca * cam_RT_BD_0 - koff_AR * cam_RT_ABD_0)
211. ca binding to cam_RT_AD_0 on site B: ca + cam_RT_AD_0 <=> cam_RT_ABD_0
   modifiers: ca, cam_RT_AD_0, cam_RT_ABD_0
   rate = cytosol * (kon_BR * ca * cam_RT_AD_0 - koff_BR * cam_RT_ABD_0)
212. ca binding to cam_RT_AB_0 on site D: ca + cam_RT_AB_0 <=> cam_RT_ABD_0
   modifiers: ca, cam_RT_AB_0, cam_RT_ABD_0
   rate = cytosol * (kon_DT * ca * cam_RT_AB_0 - koff_DT * cam_RT_ABD_0)
213. rbp binding to cam_RT_ABD_0: rbp + cam_RT_ABD_0 <=> cam_RT_ABD_rbp
   modifiers: rbp, cam_RT_ABD_0, cam_RT_ABD_rbp
   rate = cytosol * (kon_rbp * rbp * cam_RT_ABD_0 - koff_rbp_RT * cam_RT_ABD_rbp)
214. ca binding to cam_RT_BD_rbp on site A: ca + cam_RT_BD_rbp <=> cam_RT_ABD_rbp
   modifiers: ca, cam_RT_BD_rbp, cam_RT_ABD_rbp
   rate = cytosol * (kon_AR * ca * cam_RT_BD_rbp - koff_AR * cam_RT_ABD_rbp)
215. ca binding to cam_RT_AD_rbp on site B: ca + cam_RT_AD_rbp <=> cam_RT_ABD_rbp
   modifiers: ca, cam_RT_AD_rbp, cam_RT_ABD_rbp
   rate = cytosol * (kon_BR * ca * cam_RT_AD_rbp - koff_BR * cam_RT_ABD_rbp)
216. ca binding to cam_RT_AB_rbp on site D: ca + cam_RT_AB_rbp <=> cam_RT_ABD_rbp
   modifiers: ca, cam_RT_AB_rbp, cam_RT_ABD_rbp
   rate = cytosol * (kon_DT * ca * cam_RT_AB_rbp - koff_DT * cam_RT_ABD_rbp)
217. tbp binding to cam_RT_ABD_0: tbp + cam_RT_ABD_0 <=> cam_RT_ABD_tbp
   modifiers: tbp, cam_RT_ABD_0, cam_RT_ABD_tbp
   rate = cytosol * (kon_tbp * tbp * cam_RT_ABD_0 - koff_tbp_RT * cam_RT_ABD_tbp)
218. ca binding to cam_RT_BD_tbp on site A: ca + cam_RT_BD_tbp <=> cam_RT_ABD_tbp
   modifiers: ca, cam_RT_BD_tbp, cam_RT_ABD_tbp
   rate = cytosol * (kon_AR * ca * cam_RT_BD_tbp - koff_AR * cam_RT_ABD_tbp)
219. ca binding to cam_RT_AD_tbp on site B: ca + cam_RT_AD_tbp <=> cam_RT_ABD_tbp
   modifiers: ca, cam_RT_AD_tbp, cam_RT_ABD_tbp
   rate = cytosol * (kon_BR * ca * cam_RT_AD_tbp - koff_BR * cam_RT_ABD_tbp)
220. ca binding to cam_RT_AB_tbp on site D: ca + cam_RT_AB_tbp <=> cam_RT_ABD_tbp
   modifiers: ca, cam_RT_AB_tbp, cam_RT_ABD_tbp
   rate = cytosol * (kon_DT * ca * cam_RT_AB_tbp - koff_DT * cam_RT_ABD_tbp)
221. ca binding to cam_RT_CD_0 on site A: ca + cam_RT_CD_0 <=> cam_RT_ACD_0
   modifiers: ca, cam_RT_CD_0, cam_RT_ACD_0
   rate = cytosol * (kon_AR * ca * cam_RT_CD_0 - koff_AR * cam_RT_ACD_0)
222. ca binding to cam_RT_AD_0 on site C: ca + cam_RT_AD_0 <=> cam_RT_ACD_0
   modifiers: ca, cam_RT_AD_0, cam_RT_ACD_0
   rate = cytosol * (kon_CT * ca * cam_RT_AD_0 - koff_CT * cam_RT_ACD_0)
223. ca binding to cam_RT_AC_0 on site D: ca + cam_RT_AC_0 <=> cam_RT_ACD_0
   modifiers: ca, cam_RT_AC_0, cam_RT_ACD_0
   rate = cytosol * (kon_DT * ca * cam_RT_AC_0 - koff_DT * cam_RT_ACD_0)
224. rbp binding to cam_RT_ACD_0: rbp + cam_RT_ACD_0 <=> cam_RT_ACD_rbp
   modifiers: rbp, cam_RT_ACD_0, cam_RT_ACD_rbp
   rate = cytosol * (kon_rbp * rbp * cam_RT_ACD_0 - koff_rbp_RT * cam_RT_ACD_rbp)
225. ca binding to cam_RT_CD_rbp on site A: ca + cam_RT_CD_rbp <=> cam_RT_ACD_rbp
   modifiers: ca, cam_RT_CD_rbp, cam_RT_ACD_rbp
   rate = cytosol * (kon_AR * ca * cam_RT_CD_rbp - koff_AR * cam_RT_ACD_rbp)
226. ca binding to cam_RT_AD_rbp on site C: ca + cam_RT_AD_rbp <=> cam_RT_ACD_rbp
   modifiers: ca, cam_RT_AD_rbp, cam_RT_ACD_rbp
   rate = cytosol * (kon_CT * ca * cam_RT_AD_rbp - koff_CT * cam_RT_ACD_rbp)
227. ca binding to cam_RT_AC_rbp on site D: ca + cam_RT_AC_rbp <=> cam_RT_ACD_rbp
   modifiers: ca, cam_RT_AC_rbp, cam_RT_ACD_rbp
   rate = cytosol * (kon_DT * ca * cam_RT_AC_rbp - koff_DT * cam_RT_ACD_rbp)
228. tbp binding to cam_RT_ACD_0: tbp + cam_RT_ACD_0 <=> cam_RT_ACD_tbp
   modifiers: tbp, cam_RT_ACD_0, cam_RT_ACD_tbp
   rate = cytosol * (kon_tbp * tbp * cam_RT_ACD_0 - koff_tbp_RT * cam_RT_ACD_tbp)
229. ca binding to cam_RT_CD_tbp on site A: ca + cam_RT_CD_tbp <=> cam_RT_ACD_tbp
   modifiers: ca, cam_RT_CD_tbp, cam_RT_ACD_tbp
   rate = cytosol * (kon_AR * ca * cam_RT_CD_tbp - koff_AR * cam_RT_ACD_tbp)
230. ca binding to cam_RT_AD_tbp on site C: ca + cam_RT_AD_tbp <=> cam_RT_ACD_tbp
   modifiers: ca, cam_RT_AD_tbp, cam_RT_ACD_tbp
   rate = cytosol * (kon_CT * ca * cam_RT_AD_tbp - koff_CT * cam_RT_ACD_tbp)
231. ca binding to cam_RT_AC_tbp on site D: ca + cam_RT_AC_tbp <=> cam_RT_ACD_tbp
   modifiers: ca, cam_RT_AC_tbp, cam_RT_ACD_tbp
   rate = cytosol * (kon_DT * ca * cam_RT_AC_tbp - koff_DT * cam_RT_ACD_tbp)
232. ca binding to cam_RT_CD_0 on site B: ca + cam_RT_CD_0 <=> cam_RT_BCD_0
   modifiers: ca, cam_RT_CD_0, cam_RT_BCD_0
   rate = cytosol * (kon_BR * ca * cam_RT_CD_0 - koff_BR * cam_RT_BCD_0)
233. ca binding to cam_RT_BD_0 on site C: ca + cam_RT_BD_0 <=> cam_RT_BCD_0
   modifiers: ca, cam_RT_BD_0, cam_RT_BCD_0
   rate = cytosol * (kon_CT * ca * cam_RT_BD_0 - koff_CT * cam_RT_BCD_0)
234. ca binding to cam_RT_BC_0 on site D: ca + cam_RT_BC_0 <=> cam_RT_BCD_0
   modifiers: ca, cam_RT_BC_0, cam_RT_BCD_0
   rate = cytosol * (kon_DT * ca * cam_RT_BC_0 - koff_DT * cam_RT_BCD_0)
235. rbp binding to cam_RT_BCD_0: rbp + cam_RT_BCD_0 <=> cam_RT_BCD_rbp
   modifiers: rbp, cam_RT_BCD_0, cam_RT_BCD_rbp
   rate = cytosol * (kon_rbp * rbp * cam_RT_BCD_0 - koff_rbp_RT * cam_RT_BCD_rbp)
236. ca binding to cam_RT_CD_rbp on site B: ca + cam_RT_CD_rbp <=> cam_RT_BCD_rbp
   modifiers: ca, cam_RT_CD_rbp, cam_RT_BCD_rbp
   rate = cytosol * (kon_BR * ca * cam_RT_CD_rbp - koff_BR * cam_RT_BCD_rbp)
237. ca binding to cam_RT_BD_rbp on site C: ca + cam_RT_BD_rbp <=> cam_RT_BCD_rbp
   modifiers: ca, cam_RT_BD_rbp, cam_RT_BCD_rbp
   rate = cytosol * (kon_CT * ca * cam_RT_BD_rbp - koff_CT * cam_RT_BCD_rbp)
238. ca binding to cam_RT_BC_rbp on site D: ca + cam_RT_BC_rbp <=> cam_RT_BCD_rbp
   modifiers: ca, cam_RT_BC_rbp, cam_RT_BCD_rbp
   rate = cytosol * (kon_DT * ca * cam_RT_BC_rbp - koff_DT * cam_RT_BCD_rbp)
239. tbp binding to cam_RT_BCD_0: tbp + cam_RT_BCD_0 <=> cam_RT_BCD_tbp
   modifiers: tbp, cam_RT_BCD_0, cam_RT_BCD_tbp
   rate = cytosol * (kon_tbp * tbp * cam_RT_BCD_0 - koff_tbp_RT * cam_RT_BCD_tbp)
240. ca binding to cam_RT_CD_tbp on site B: ca + cam_RT_CD_tbp <=> cam_RT_BCD_tbp
   modifiers: ca, cam_RT_CD_tbp, cam_RT_BCD_tbp
   rate = cytosol * (kon_BR * ca * cam_RT_CD_tbp - koff_BR * cam_RT_BCD_tbp)
241. ca binding to cam_RT_BD_tbp on site C: ca + cam_RT_BD_tbp <=> cam_RT_BCD_tbp
   modifiers: ca, cam_RT_BD_tbp, cam_RT_BCD_tbp
   rate = cytosol * (kon_CT * ca * cam_RT_BD_tbp - koff_CT * cam_RT_BCD_tbp)
242. ca binding to cam_RT_BC_tbp on site D: ca + cam_RT_BC_tbp <=> cam_RT_BCD_tbp
   modifiers: ca, cam_RT_BC_tbp, cam_RT_BCD_tbp
   rate = cytosol * (kon_DT * ca * cam_RT_BC_tbp - koff_DT * cam_RT_BCD_tbp)
243. ca binding to cam_RT_BCD_0 on site A: ca + cam_RT_BCD_0 <=> cam_RT_ABCD_0
   modifiers: ca, cam_RT_BCD_0, cam_RT_ABCD_0
   rate = cytosol * (kon_AR * ca * cam_RT_BCD_0 - koff_AR * cam_RT_ABCD_0)
244. ca binding to cam_RT_ACD_0 on site B: ca + cam_RT_ACD_0 <=> cam_RT_ABCD_0
   modifiers: ca, cam_RT_ACD_0, cam_RT_ABCD_0
   rate = cytosol * (kon_BR * ca * cam_RT_ACD_0 - koff_BR * cam_RT_ABCD_0)
245. ca binding to cam_RT_ABD_0 on site C: ca + cam_RT_ABD_0 <=> cam_RT_ABCD_0
   modifiers: ca, cam_RT_ABD_0, cam_RT_ABCD_0
   rate = cytosol * (kon_CT * ca * cam_RT_ABD_0 - koff_CT * cam_RT_ABCD_0)
246. ca binding to cam_RT_ABC_0 on site D: ca + cam_RT_ABC_0 <=> cam_RT_ABCD_0
   modifiers: ca, cam_RT_ABC_0, cam_RT_ABCD_0
   rate = cytosol * (kon_DT * ca * cam_RT_ABC_0 - koff_DT * cam_RT_ABCD_0)
247. rbp binding to cam_RT_ABCD_0: rbp + cam_RT_ABCD_0 <=> cam_RT_ABCD_rbp
   modifiers: rbp, cam_RT_ABCD_0, cam_RT_ABCD_rbp
   rate = cytosol * (kon_rbp * rbp * cam_RT_ABCD_0 - koff_rbp_RT * cam_RT_ABCD_rbp)
248. ca binding to cam_RT_BCD_rbp on site A: ca + cam_RT_BCD_rbp <=> cam_RT_ABCD_rbp
   modifiers: ca, cam_RT_BCD_rbp, cam_RT_ABCD_rbp
   rate = cytosol * (kon_AR * ca * cam_RT_BCD_rbp - koff_AR * cam_RT_ABCD_rbp)
249. ca binding to cam_RT_ACD_rbp on site B: ca + cam_RT_ACD_rbp <=> cam_RT_ABCD_rbp
   modifiers: ca, cam_RT_ACD_rbp, cam_RT_ABCD_rbp
   rate = cytosol * (kon_BR * ca * cam_RT_ACD_rbp - koff_BR * cam_RT_ABCD_rbp)
250. ca binding to cam_RT_ABD_rbp on site C: ca + cam_RT_ABD_rbp <=> cam_RT_ABCD_rbp
   modifiers: ca, cam_RT_ABD_rbp, cam_RT_ABCD_rbp
   rate = cytosol * (kon_CT * ca * cam_RT_ABD_rbp - koff_CT * cam_RT_ABCD_rbp)
251. ca binding to cam_RT_ABC_rbp on site D: ca + cam_RT_ABC_rbp <=> cam_RT_ABCD_rbp
   modifiers: ca, cam_RT_ABC_rbp, cam_RT_ABCD_rbp
   rate = cytosol * (kon_DT * ca * cam_RT_ABC_rbp - koff_DT * cam_RT_ABCD_rbp)
252. tbp binding to cam_RT_ABCD_0: tbp + cam_RT_ABCD_0 <=> cam_RT_ABCD_tbp
   modifiers: tbp, cam_RT_ABCD_0, cam_RT_ABCD_tbp
   rate = cytosol * (kon_tbp * tbp * cam_RT_ABCD_0 - koff_tbp_RT * cam_RT_ABCD_tbp)
253. ca binding to cam_RT_BCD_tbp on site A: ca + cam_RT_BCD_tbp <=> cam_RT_ABCD_tbp
   modifiers: ca, cam_RT_BCD_tbp, cam_RT_ABCD_tbp
   rate = cytosol * (kon_AR * ca * cam_RT_BCD_tbp - koff_AR * cam_RT_ABCD_tbp)
254. ca binding to cam_RT_ACD_tbp on site B: ca + cam_RT_ACD_tbp <=> cam_RT_ABCD_tbp
   modifiers: ca, cam_RT_ACD_tbp, cam_RT_ABCD_tbp
   rate = cytosol * (kon_BR * ca * cam_RT_ACD_tbp - koff_BR * cam_RT_ABCD_tbp)
255. ca binding to cam_RT_ABD_tbp on site C: ca + cam_RT_ABD_tbp <=> cam_RT_ABCD_tbp
   modifiers: ca, cam_RT_ABD_tbp, cam_RT_ABCD_tbp
   rate = cytosol * (kon_CT * ca * cam_RT_ABD_tbp - koff_CT * cam_RT_ABCD_tbp)
256. ca binding to cam_RT_ABC_tbp on site D: ca + cam_RT_ABC_tbp <=> cam_RT_ABCD_tbp
   modifiers: ca, cam_RT_ABC_tbp, cam_RT_ABCD_tbp
   rate = cytosol * (kon_DT * ca * cam_RT_ABC_tbp - koff_DT * cam_RT_ABCD_tbp)
257. rbp binding to cam_TR_0_0: rbp + cam_TR_0_0 <=> cam_TR_0_rbp
   modifiers: rbp, cam_TR_0_0, cam_TR_0_rbp
   rate = cytosol * (kon_rbp * rbp * cam_TR_0_0 - koff_rbp_TR * cam_TR_0_rbp)
258. tbp binding to cam_TR_0_0: tbp + cam_TR_0_0 <=> cam_TR_0_tbp
   modifiers: tbp, cam_TR_0_0, cam_TR_0_tbp
   rate = cytosol * (kon_tbp * tbp * cam_TR_0_0 - koff_tbp_TR * cam_TR_0_tbp)
259. ca binding to cam_TR_0_0 on site A: ca + cam_TR_0_0 <=> cam_TR_A_0
   modifiers: ca, cam_TR_0_0, cam_TR_A_0
   rate = cytosol * (kon_AT * ca * cam_TR_0_0 - koff_AT * cam_TR_A_0)
260. rbp binding to cam_TR_A_0: rbp + cam_TR_A_0 <=> cam_TR_A_rbp
   modifiers: rbp, cam_TR_A_0, cam_TR_A_rbp
   rate = cytosol * (kon_rbp * rbp * cam_TR_A_0 - koff_rbp_TR * cam_TR_A_rbp)
261. ca binding to cam_TR_0_rbp on site A: ca + cam_TR_0_rbp <=> cam_TR_A_rbp
   modifiers: ca, cam_TR_0_rbp, cam_TR_A_rbp
   rate = cytosol * (kon_AT * ca * cam_TR_0_rbp - koff_AT * cam_TR_A_rbp)
262. tbp binding to cam_TR_A_0: tbp + cam_TR_A_0 <=> cam_TR_A_tbp
   modifiers: tbp, cam_TR_A_0, cam_TR_A_tbp
   rate = cytosol * (kon_tbp * tbp * cam_TR_A_0 - koff_tbp_TR * cam_TR_A_tbp)
263. ca binding to cam_TR_0_tbp on site A: ca + cam_TR_0_tbp <=> cam_TR_A_tbp
   modifiers: ca, cam_TR_0_tbp, cam_TR_A_tbp
   rate = cytosol * (kon_AT * ca * cam_TR_0_tbp - koff_AT * cam_TR_A_tbp)
264. ca binding to cam_TR_0_0 on site B: ca + cam_TR_0_0 <=> cam_TR_B_0
   modifiers: ca, cam_TR_0_0, cam_TR_B_0
   rate = cytosol * (kon_BT * ca * cam_TR_0_0 - koff_BT * cam_TR_B_0)
265. rbp binding to cam_TR_B_0: rbp + cam_TR_B_0 <=> cam_TR_B_rbp
   modifiers: rbp, cam_TR_B_0, cam_TR_B_rbp
   rate = cytosol * (kon_rbp * rbp * cam_TR_B_0 - koff_rbp_TR * cam_TR_B_rbp)
266. ca binding to cam_TR_0_rbp on site B: ca + cam_TR_0_rbp <=> cam_TR_B_rbp
   modifiers: ca, cam_TR_0_rbp, cam_TR_B_rbp
   rate = cytosol * (kon_BT * ca * cam_TR_0_rbp - koff_BT * cam_TR_B_rbp)
267. tbp binding to cam_TR_B_0: tbp + cam_TR_B_0 <=> cam_TR_B_tbp
   modifiers: tbp, cam_TR_B_0, cam_TR_B_tbp
   rate = cytosol * (kon_tbp * tbp * cam_TR_B_0 - koff_tbp_TR * cam_TR_B_tbp)
268. ca binding to cam_TR_0_tbp on site B: ca + cam_TR_0_tbp <=> cam_TR_B_tbp
   modifiers: ca, cam_TR_0_tbp, cam_TR_B_tbp
   rate = cytosol * (kon_BT * ca * cam_TR_0_tbp - koff_BT * cam_TR_B_tbp)
269. ca binding to cam_TR_0_0 on site C: ca + cam_TR_0_0 <=> cam_TR_C_0
   modifiers: ca, cam_TR_0_0, cam_TR_C_0
   rate = cytosol * (kon_CR * ca * cam_TR_0_0 - koff_CR * cam_TR_C_0)
270. rbp binding to cam_TR_C_0: rbp + cam_TR_C_0 <=> cam_TR_C_rbp
   modifiers: rbp, cam_TR_C_0, cam_TR_C_rbp
   rate = cytosol * (kon_rbp * rbp * cam_TR_C_0 - koff_rbp_TR * cam_TR_C_rbp)
271. ca binding to cam_TR_0_rbp on site C: ca + cam_TR_0_rbp <=> cam_TR_C_rbp
   modifiers: ca, cam_TR_0_rbp, cam_TR_C_rbp
   rate = cytosol * (kon_CR * ca * cam_TR_0_rbp - koff_CR * cam_TR_C_rbp)
272. tbp binding to cam_TR_C_0: tbp + cam_TR_C_0 <=> cam_TR_C_tbp
   modifiers: tbp, cam_TR_C_0, cam_TR_C_tbp
   rate = cytosol * (kon_tbp * tbp * cam_TR_C_0 - koff_tbp_TR * cam_TR_C_tbp)
273. ca binding to cam_TR_0_tbp on site C: ca + cam_TR_0_tbp <=> cam_TR_C_tbp
   modifiers: ca, cam_TR_0_tbp, cam_TR_C_tbp
   rate = cytosol * (kon_CR * ca * cam_TR_0_tbp - koff_CR * cam_TR_C_tbp)
274. ca binding to cam_TR_0_0 on site D: ca + cam_TR_0_0 <=> cam_TR_D_0
   modifiers: ca, cam_TR_0_0, cam_TR_D_0
   rate = cytosol * (kon_DR * ca * cam_TR_0_0 - koff_DR * cam_TR_D_0)
275. rbp binding to cam_TR_D_0: rbp + cam_TR_D_0 <=> cam_TR_D_rbp
   modifiers: rbp, cam_TR_D_0, cam_TR_D_rbp
   rate = cytosol * (kon_rbp * rbp * cam_TR_D_0 - koff_rbp_TR * cam_TR_D_rbp)
276. ca binding to cam_TR_0_rbp on site D: ca + cam_TR_0_rbp <=> cam_TR_D_rbp
   modifiers: ca, cam_TR_0_rbp, cam_TR_D_rbp
   rate = cytosol * (kon_DR * ca * cam_TR_0_rbp - koff_DR * cam_TR_D_rbp)
277. tbp binding to cam_TR_D_0: tbp + cam_TR_D_0 <=> cam_TR_D_tbp
   modifiers: tbp, cam_TR_D_0, cam_TR_D_tbp
   rate = cytosol * (kon_tbp * tbp * cam_TR_D_0 - koff_tbp_TR * cam_TR_D_tbp)
278. ca binding to cam_TR_0_tbp on site D: ca + cam_TR_0_tbp <=> cam_TR_D_tbp
   modifiers: ca, cam_TR_0_tbp, cam_TR_D_tbp
   rate = cytosol * (kon_DR * ca * cam_TR_0_tbp - koff_DR * cam_TR_D_tbp)
279. ca binding to cam_TR_B_0 on site A: ca + cam_TR_B_0 <=> cam_TR_AB_0
   modifiers: ca, cam_TR_B_0, cam_TR_AB_0
   rate = cytosol * (kon_AT * ca * cam_TR_B_0 - koff_AT * cam_TR_AB_0)
280. ca binding to cam_TR_A_0 on site B: ca + cam_TR_A_0 <=> cam_TR_AB_0
   modifiers: ca, cam_TR_A_0, cam_TR_AB_0
   rate = cytosol * (kon_BT * ca * cam_TR_A_0 - koff_BT * cam_TR_AB_0)
281. rbp binding to cam_TR_AB_0: rbp + cam_TR_AB_0 <=> cam_TR_AB_rbp
   modifiers: rbp, cam_TR_AB_0, cam_TR_AB_rbp
   rate = cytosol * (kon_rbp * rbp * cam_TR_AB_0 - koff_rbp_TR * cam_TR_AB_rbp)
282. ca binding to cam_TR_B_rbp on site A: ca + cam_TR_B_rbp <=> cam_TR_AB_rbp
   modifiers: ca, cam_TR_B_rbp, cam_TR_AB_rbp
   rate = cytosol * (kon_AT * ca * cam_TR_B_rbp - koff_AT * cam_TR_AB_rbp)
283. ca binding to cam_TR_A_rbp on site B: ca + cam_TR_A_rbp <=> cam_TR_AB_rbp
   modifiers: ca, cam_TR_A_rbp, cam_TR_AB_rbp
   rate = cytosol * (kon_BT * ca * cam_TR_A_rbp - koff_BT * cam_TR_AB_rbp)
284. tbp binding to cam_TR_AB_0: tbp + cam_TR_AB_0 <=> cam_TR_AB_tbp
   modifiers: tbp, cam_TR_AB_0, cam_TR_AB_tbp
   rate = cytosol * (kon_tbp * tbp * cam_TR_AB_0 - koff_tbp_TR * cam_TR_AB_tbp)
285. ca binding to cam_TR_B_tbp on site A: ca + cam_TR_B_tbp <=> cam_TR_AB_tbp
   modifiers: ca, cam_TR_B_tbp, cam_TR_AB_tbp
   rate = cytosol * (kon_AT * ca * cam_TR_B_tbp - koff_AT * cam_TR_AB_tbp)
286. ca binding to cam_TR_A_tbp on site B: ca + cam_TR_A_tbp <=> cam_TR_AB_tbp
   modifiers: ca, cam_TR_A_tbp, cam_TR_AB_tbp
   rate = cytosol * (kon_BT * ca * cam_TR_A_tbp - koff_BT * cam_TR_AB_tbp)
287. ca binding to cam_TR_C_0 on site A: ca + cam_TR_C_0 <=> cam_TR_AC_0
   modifiers: ca, cam_TR_C_0, cam_TR_AC_0
   rate = cytosol * (kon_AT * ca * cam_TR_C_0 - koff_AT * cam_TR_AC_0)
288. ca binding to cam_TR_A_0 on site C: ca + cam_TR_A_0 <=> cam_TR_AC_0
   modifiers: ca, cam_TR_A_0, cam_TR_AC_0
   rate = cytosol * (kon_CR * ca * cam_TR_A_0 - koff_CR * cam_TR_AC_0)
289. rbp binding to cam_TR_AC_0: rbp + cam_TR_AC_0 <=> cam_TR_AC_rbp
   modifiers: rbp, cam_TR_AC_0, cam_TR_AC_rbp
   rate = cytosol * (kon_rbp * rbp * cam_TR_AC_0 - koff_rbp_TR * cam_TR_AC_rbp)
290. ca binding to cam_TR_C_rbp on site A: ca + cam_TR_C_rbp <=> cam_TR_AC_rbp
   modifiers: ca, cam_TR_C_rbp, cam_TR_AC_rbp
   rate = cytosol * (kon_AT * ca * cam_TR_C_rbp - koff_AT * cam_TR_AC_rbp)
291. ca binding to cam_TR_A_rbp on site C: ca + cam_TR_A_rbp <=> cam_TR_AC_rbp
   modifiers: ca, cam_TR_A_rbp, cam_TR_AC_rbp
   rate = cytosol * (kon_CR * ca * cam_TR_A_rbp - koff_CR * cam_TR_AC_rbp)
292. tbp binding to cam_TR_AC_0: tbp + cam_TR_AC_0 <=> cam_TR_AC_tbp
   modifiers: tbp, cam_TR_AC_0, cam_TR_AC_tbp
   rate = cytosol * (kon_tbp * tbp * cam_TR_AC_0 - koff_tbp_TR * cam_TR_AC_tbp)
293. ca binding to cam_TR_C_tbp on site A: ca + cam_TR_C_tbp <=> cam_TR_AC_tbp
   modifiers: ca, cam_TR_C_tbp, cam_TR_AC_tbp
   rate = cytosol * (kon_AT * ca * cam_TR_C_tbp - koff_AT * cam_TR_AC_tbp)
294. ca binding to cam_TR_A_tbp on site C: ca + cam_TR_A_tbp <=> cam_TR_AC_tbp
   modifiers: ca, cam_TR_A_tbp, cam_TR_AC_tbp
   rate = cytosol * (kon_CR * ca * cam_TR_A_tbp - koff_CR * cam_TR_AC_tbp)
295. ca binding to cam_TR_D_0 on site A: ca + cam_TR_D_0 <=> cam_TR_AD_0
   modifiers: ca, cam_TR_D_0, cam_TR_AD_0
   rate = cytosol * (kon_AT * ca * cam_TR_D_0 - koff_AT * cam_TR_AD_0)
296. ca binding to cam_TR_A_0 on site D: ca + cam_TR_A_0 <=> cam_TR_AD_0
   modifiers: ca, cam_TR_A_0, cam_TR_AD_0
   rate = cytosol * (kon_DR * ca * cam_TR_A_0 - koff_DR * cam_TR_AD_0)
297. rbp binding to cam_TR_AD_0: rbp + cam_TR_AD_0 <=> cam_TR_AD_rbp
   modifiers: rbp, cam_TR_AD_0, cam_TR_AD_rbp
   rate = cytosol * (kon_rbp * rbp * cam_TR_AD_0 - koff_rbp_TR * cam_TR_AD_rbp)
298. ca binding to cam_TR_D_rbp on site A: ca + cam_TR_D_rbp <=> cam_TR_AD_rbp
   modifiers: ca, cam_TR_D_rbp, cam_TR_AD_rbp
   rate = cytosol * (kon_AT * ca * cam_TR_D_rbp - koff_AT * cam_TR_AD_rbp)
299. ca binding to cam_TR_A_rbp on site D: ca + cam_TR_A_rbp <=> cam_TR_AD_rbp
   modifiers: ca, cam_TR_A_rbp, cam_TR_AD_rbp
   rate = cytosol * (kon_DR * ca * cam_TR_A_rbp - koff_DR * cam_TR_AD_rbp)
300. tbp binding to cam_TR_AD_0: tbp + cam_TR_AD_0 <=> cam_TR_AD_tbp
   modifiers: tbp, cam_TR_AD_0, cam_TR_AD_tbp
   rate = cytosol * (kon_tbp * tbp * cam_TR_AD_0 - koff_tbp_TR * cam_TR_AD_tbp)
301. ca binding to cam_TR_D_tbp on site A: ca + cam_TR_D_tbp <=> cam_TR_AD_tbp
   modifiers: ca, cam_TR_D_tbp, cam_TR_AD_tbp
   rate = cytosol * (kon_AT * ca * cam_TR_D_tbp - koff_AT * cam_TR_AD_tbp)
302. ca binding to cam_TR_A_tbp on site D: ca + cam_TR_A_tbp <=> cam_TR_AD_tbp
   modifiers: ca, cam_TR_A_tbp, cam_TR_AD_tbp
   rate = cytosol * (kon_DR * ca * cam_TR_A_tbp - koff_DR * cam_TR_AD_tbp)
303. ca binding to cam_TR_C_0 on site B: ca + cam_TR_C_0 <=> cam_TR_BC_0
   modifiers: ca, cam_TR_C_0, cam_TR_BC_0
   rate = cytosol * (kon_BT * ca * cam_TR_C_0 - koff_BT * cam_TR_BC_0)
304. ca binding to cam_TR_B_0 on site C: ca + cam_TR_B_0 <=> cam_TR_BC_0
   modifiers: ca, cam_TR_B_0, cam_TR_BC_0
   rate = cytosol * (kon_CR * ca * cam_TR_B_0 - koff_CR * cam_TR_BC_0)
305. rbp binding to cam_TR_BC_0: rbp + cam_TR_BC_0 <=> cam_TR_BC_rbp
   modifiers: rbp, cam_TR_BC_0, cam_TR_BC_rbp
   rate = cytosol * (kon_rbp * rbp * cam_TR_BC_0 - koff_rbp_TR * cam_TR_BC_rbp)
306. ca binding to cam_TR_C_rbp on site B: ca + cam_TR_C_rbp <=> cam_TR_BC_rbp
   modifiers: ca, cam_TR_C_rbp, cam_TR_BC_rbp
   rate = cytosol * (kon_BT * ca * cam_TR_C_rbp - koff_BT * cam_TR_BC_rbp)
307. ca binding to cam_TR_B_rbp on site C: ca + cam_TR_B_rbp <=> cam_TR_BC_rbp
   modifiers: ca, cam_TR_B_rbp, cam_TR_BC_rbp
   rate = cytosol * (kon_CR * ca * cam_TR_B_rbp - koff_CR * cam_TR_BC_rbp)
308. tbp binding to cam_TR_BC_0: tbp + cam_TR_BC_0 <=> cam_TR_BC_tbp
   modifiers: tbp, cam_TR_BC_0, cam_TR_BC_tbp
   rate = cytosol * (kon_tbp * tbp * cam_TR_BC_0 - koff_tbp_TR * cam_TR_BC_tbp)
309. ca binding to cam_TR_C_tbp on site B: ca + cam_TR_C_tbp <=> cam_TR_BC_tbp
   modifiers: ca, cam_TR_C_tbp, cam_TR_BC_tbp
   rate = cytosol * (kon_BT * ca * cam_TR_C_tbp - koff_BT * cam_TR_BC_tbp)
310. ca binding to cam_TR_B_tbp on site C: ca + cam_TR_B_tbp <=> cam_TR_BC_tbp
   modifiers: ca, cam_TR_B_tbp, cam_TR_BC_tbp
   rate = cytosol * (kon_CR * ca * cam_TR_B_tbp - koff_CR * cam_TR_BC_tbp)
311. ca binding to cam_TR_D_0 on site B: ca + cam_TR_D_0 <=> cam_TR_BD_0
   modifiers: ca, cam_TR_D_0, cam_TR_BD_0
   rate = cytosol * (kon_BT * ca * cam_TR_D_0 - koff_BT * cam_TR_BD_0)
312. ca binding to cam_TR_B_0 on site D: ca + cam_TR_B_0 <=> cam_TR_BD_0
   modifiers: ca, cam_TR_B_0, cam_TR_BD_0
   rate = cytosol * (kon_DR * ca * cam_TR_B_0 - koff_DR * cam_TR_BD_0)
313. rbp binding to cam_TR_BD_0: rbp + cam_TR_BD_0 <=> cam_TR_BD_rbp
   modifiers: rbp, cam_TR_BD_0, cam_TR_BD_rbp
   rate = cytosol * (kon_rbp * rbp * cam_TR_BD_0 - koff_rbp_TR * cam_TR_BD_rbp)
314. ca binding to cam_TR_D_rbp on site B: ca + cam_TR_D_rbp <=> cam_TR_BD_rbp
   modifiers: ca, cam_TR_D_rbp, cam_TR_BD_rbp
   rate = cytosol * (kon_BT * ca * cam_TR_D_rbp - koff_BT * cam_TR_BD_rbp)
315. ca binding to cam_TR_B_rbp on site D: ca + cam_TR_B_rbp <=> cam_TR_BD_rbp
   modifiers: ca, cam_TR_B_rbp, cam_TR_BD_rbp
   rate = cytosol * (kon_DR * ca * cam_TR_B_rbp - koff_DR * cam_TR_BD_rbp)
316. tbp binding to cam_TR_BD_0: tbp + cam_TR_BD_0 <=> cam_TR_BD_tbp
   modifiers: tbp, cam_TR_BD_0, cam_TR_BD_tbp
   rate = cytosol * (kon_tbp * tbp * cam_TR_BD_0 - koff_tbp_TR * cam_TR_BD_tbp)
317. ca binding to cam_TR_D_tbp on site B: ca + cam_TR_D_tbp <=> cam_TR_BD_tbp
   modifiers: ca, cam_TR_D_tbp, cam_TR_BD_tbp
   rate = cytosol * (kon_BT * ca * cam_TR_D_tbp - koff_BT * cam_TR_BD_tbp)
318. ca binding to cam_TR_B_tbp on site D: ca + cam_TR_B_tbp <=> cam_TR_BD_tbp
   modifiers: ca, cam_TR_B_tbp, cam_TR_BD_tbp
   rate = cytosol * (kon_DR * ca * cam_TR_B_tbp - koff_DR * cam_TR_BD_tbp)
319. ca binding to cam_TR_D_0 on site C: ca + cam_TR_D_0 <=> cam_TR_CD_0
   modifiers: ca, cam_TR_D_0, cam_TR_CD_0
   rate = cytosol * (kon_CR * ca * cam_TR_D_0 - koff_CR * cam_TR_CD_0)
320. ca binding to cam_TR_C_0 on site D: ca + cam_TR_C_0 <=> cam_TR_CD_0
   modifiers: ca, cam_TR_C_0, cam_TR_CD_0
   rate = cytosol * (kon_DR * ca * cam_TR_C_0 - koff_DR * cam_TR_CD_0)
321. rbp binding to cam_TR_CD_0: rbp + cam_TR_CD_0 <=> cam_TR_CD_rbp
   modifiers: rbp, cam_TR_CD_0, cam_TR_CD_rbp
   rate = cytosol * (kon_rbp * rbp * cam_TR_CD_0 - koff_rbp_TR * cam_TR_CD_rbp)
322. ca binding to cam_TR_D_rbp on site C: ca + cam_TR_D_rbp <=> cam_TR_CD_rbp
   modifiers: ca, cam_TR_D_rbp, cam_TR_CD_rbp
   rate = cytosol * (kon_CR * ca * cam_TR_D_rbp - koff_CR * cam_TR_CD_rbp)
323. ca binding to cam_TR_C_rbp on site D: ca + cam_TR_C_rbp <=> cam_TR_CD_rbp
   modifiers: ca, cam_TR_C_rbp, cam_TR_CD_rbp
   rate = cytosol * (kon_DR * ca * cam_TR_C_rbp - koff_DR * cam_TR_CD_rbp)
324. tbp binding to cam_TR_CD_0: tbp + cam_TR_CD_0 <=> cam_TR_CD_tbp
   modifiers: tbp, cam_TR_CD_0, cam_TR_CD_tbp
   rate = cytosol * (kon_tbp * tbp * cam_TR_CD_0 - koff_tbp_TR * cam_TR_CD_tbp)
325. ca binding to cam_TR_D_tbp on site C: ca + cam_TR_D_tbp <=> cam_TR_CD_tbp
   modifiers: ca, cam_TR_D_tbp, cam_TR_CD_tbp
   rate = cytosol * (kon_CR * ca * cam_TR_D_tbp - koff_CR * cam_TR_CD_tbp)
326. ca binding to cam_TR_C_tbp on site D: ca + cam_TR_C_tbp <=> cam_TR_CD_tbp
   modifiers: ca, cam_TR_C_tbp, cam_TR_CD_tbp
   rate = cytosol * (kon_DR * ca * cam_TR_C_tbp - koff_DR * cam_TR_CD_tbp)
327. ca binding to cam_TR_BC_0 on site A: ca + cam_TR_BC_0 <=> cam_TR_ABC_0
   modifiers: ca, cam_TR_BC_0, cam_TR_ABC_0
   rate = cytosol * (kon_AT * ca * cam_TR_BC_0 - koff_AT * cam_TR_ABC_0)
328. ca binding to cam_TR_AC_0 on site B: ca + cam_TR_AC_0 <=> cam_TR_ABC_0
   modifiers: ca, cam_TR_AC_0, cam_TR_ABC_0
   rate = cytosol * (kon_BT * ca * cam_TR_AC_0 - koff_BT * cam_TR_ABC_0)
329. ca binding to cam_TR_AB_0 on site C: ca + cam_TR_AB_0 <=> cam_TR_ABC_0
   modifiers: ca, cam_TR_AB_0, cam_TR_ABC_0
   rate = cytosol * (kon_CR * ca * cam_TR_AB_0 - koff_CR * cam_TR_ABC_0)
330. rbp binding to cam_TR_ABC_0: rbp + cam_TR_ABC_0 <=> cam_TR_ABC_rbp
   modifiers: rbp, cam_TR_ABC_0, cam_TR_ABC_rbp
   rate = cytosol * (kon_rbp * rbp * cam_TR_ABC_0 - koff_rbp_TR * cam_TR_ABC_rbp)
331. ca binding to cam_TR_BC_rbp on site A: ca + cam_TR_BC_rbp <=> cam_TR_ABC_rbp
   modifiers: ca, cam_TR_BC_rbp, cam_TR_ABC_rbp
   rate = cytosol * (kon_AT * ca * cam_TR_BC_rbp - koff_AT * cam_TR_ABC_rbp)
332. ca binding to cam_TR_AC_rbp on site B: ca + cam_TR_AC_rbp <=> cam_TR_ABC_rbp
   modifiers: ca, cam_TR_AC_rbp, cam_TR_ABC_rbp
   rate = cytosol * (kon_BT * ca * cam_TR_AC_rbp - koff_BT * cam_TR_ABC_rbp)
333. ca binding to cam_TR_AB_rbp on site C: ca + cam_TR_AB_rbp <=> cam_TR_ABC_rbp
   modifiers: ca, cam_TR_AB_rbp, cam_TR_ABC_rbp
   rate = cytosol * (kon_CR * ca * cam_TR_AB_rbp - koff_CR * cam_TR_ABC_rbp)
334. tbp binding to cam_TR_ABC_0: tbp + cam_TR_ABC_0 <=> cam_TR_ABC_tbp
   modifiers: tbp, cam_TR_ABC_0, cam_TR_ABC_tbp
   rate = cytosol * (kon_tbp * tbp * cam_TR_ABC_0 - koff_tbp_TR * cam_TR_ABC_tbp)
335. ca binding to cam_TR_BC_tbp on site A: ca + cam_TR_BC_tbp <=> cam_TR_ABC_tbp
   modifiers: ca, cam_TR_BC_tbp, cam_TR_ABC_tbp
   rate = cytosol * (kon_AT * ca * cam_TR_BC_tbp - koff_AT * cam_TR_ABC_tbp)
336. ca binding to cam_TR_AC_tbp on site B: ca + cam_TR_AC_tbp <=> cam_TR_ABC_tbp
   modifiers: ca, cam_TR_AC_tbp, cam_TR_ABC_tbp
   rate = cytosol * (kon_BT * ca * cam_TR_AC_tbp - koff_BT * cam_TR_ABC_tbp)
337. ca binding to cam_TR_AB_tbp on site C: ca + cam_TR_AB_tbp <=> cam_TR_ABC_tbp
   modifiers: ca, cam_TR_AB_tbp, cam_TR_ABC_tbp
   rate = cytosol * (kon_CR * ca * cam_TR_AB_tbp - koff_CR * cam_TR_ABC_tbp)